Organism: Bryantella formatexigens DSM 14469
Source: RegPrecise 3
Regulator type: Transcription factor
Regulation mode: repressor (activator)
Size: 6 genes in 2 operons
Method: comparative genomics reconstruction; positions are relative to the first gene's start codon

Regulated operons:
- argC-GNAT-argJ-argB-argD. Sites: ATTTATAAATATGCAT at -87 (score 5.5); ATGTATAGTTATGCAT at -14 (score 5.3). Genes: argC (BRYFOR_01003): N-acetyl-gamma-glutamyl-phosphate reductase (EC 1.2.1.38); GNAT (BRYFOR_01004): Acetyltransferase, GNAT family (EC 2.3.1.-); argJ (BRYFOR_01005): Glutamate N-acetyltransferase (EC 2.3.1.35) / N-acetylglutamate synthase (EC 2.3.1.1); argB (BRYFOR_01006): Acetylglutamate kinase (EC 2.7.2.8); argD (BRYFOR_01007): Acetylornithine aminotransferase (EC 2.6.1.11).
- argG. Sites: ATGCATAACTATACAT at -214 (score 5.3); ATGCATATTTATAAAT at -141 (score 5.5). Genes: argG (BRYFOR_01002): Argininosuccinate synthase (EC 6.3.4.5).

Regulon: ArgR regulon
Biological process: Arginine biosynthesis
Effector: Arginine
Regulator family: ArgR
Regulator locus tag: BRYFOR_04347
Regulog: ArgR - Clostridia-3
